Text mining of the figure suggests these Homo sapiens genes: ARAF, BRAF, CDKN1A, MAP2K1, MAP2K2, MAPK3, RAF1, MAPK1

Caption: Regulation of p21CIP1 contrasts ERK1/2 function in the opposing contexts of Raf/MEK/ERK signaling, i.e., proliferation versus growth arrest. To promote cell proliferation, ERK2 phosphorylates Thr57 and Ser130 of p21CIP1, which induces p21CIP1 ubiquitination and subsequent proteasomal degradation. In contrast, to promote growth arrest, ERK1/2 upregulates p21CIP1 levels in cells for which ERK1/2 has non-kinase effects. These mechanisms highlight different mode of ERK1/2 signaling for the opposing physiological outputs.
Paper: Growth arrest signaling of the Raf/MEK/ERK pathway in cancer. Jong-In Park. Front Biol (Beijing). ;9(2):95-103. PMC4079089, F3
Pathway figure: Regulation of p21CIP1 contrasts ERK1/2 function in the opposing contexts of Raf/MEK/ERK signaling, i.e., proliferation versus growth arrest
